ATP + GDP = ADP + GTP ( Purine nucleotides and Nucleosides metabolism )

Organism: Homo sapiens
Source: INOH (Pathway Commons 12) MI0024537

Steps:

1. Phosphorylation
Reaction: GDP + ATP <=> GTP + ADP
Takes place in: cell
Catalysed by: NME4 | NME6 | NME2 | NME3 | NME1 | NME7 | NME5
Follows, from another pathway: ATP + GMP = ADP + GDP ( Purine nucleotides and Nucleosides metabolism )

Members (7): NME1, NME2, NME3, NME4, NME5, NME6, NME7